Organism: Salmonella schwarzengrund (strain CVM19633)

Member: Phosphoglycerol transferase I, gene mdoB (SeSA_A4795), UniProt B4TU18, EC 2.7.8.20
  a phosphatidylglycerol + a membrane-derived-oligosaccharide D-glucose = a 1,2-diacyl-sn-glycerol + a membrane-derived-oligosaccharide 6-(glycerophospho)-D-glucose.
  Location: Cell inner membrane; Multi-pass membrane protein
  Evidence for the pathway: by sequence model
Member: Glucans biosynthesis protein C, gene mdoC (SeSA_A1216), UniProt B4TSR0, EC 2.1.-.-
  Location: Cell membrane; Multi-pass membrane protein
  Function: Necessary for the succinyl substitution of periplasmic glucans. Could catalyze the transfer of succinyl residues from the cytoplasmic side of the membrane to the nascent glucan backbones on the periplasmic side of the membrane.
  Evidence for the pathway: by sequence model

Pathway: osmoregulated periplasmic glucan (OPG) biosynthesis (glycan metabolism) in Salmonella schwarzengrund (strain CVM19633).
